MNXR199915: reaction in the MetaNetX namespace

Reaction: a (3R)-3-isocyanyl-fatty acyl-adenylate + a soluble [acyl-carrier protein] = a (3R)-3-isocyanyl-fatty acyl-[acp] + AMP
Not balanced or not checked.
Compounds:
- a (3R)-3-isocyanyl-fatty acyl-adenylate (MNXM1562639; metacycM:3R-Isocyanyl-Fatty-Acyl-Adenylate), C14H15N6O8P*, charge -1, SMILES [*][C@H](CC(=O)OP(=O)([O-])OC[C@H]1O[C@@H](N2C=NC3=C(N)N=CN=C32)[C@H](O)[C@@H]1O)[N+]#[C-]
- a soluble [acyl-carrier protein] (MNXM740695; metacycM:ACP), C14H25N3O8PS*2, charge -1, SMILES [*]N[C@@H](COP(=O)([O-])OCC(C)(C)[C@@H](O)C(=O)NCCC(=O)NCCS)C([*])=O
- a (3R)-3-isocyanyl-fatty acyl-[acp] (MNXM1563090; metacycM:R-3-Isocyanyl-Fattyacyl-ACP), C18H27N4O9PS*3, charge -1, SMILES [*]N[C@@H](COP(=O)([O-])OCC(C)(C)[C@@H](O)C(=O)NCCC(=O)NCCSC(=O)C[C@@H]([*])[N+]#[C-])C([*])=O
- AMP (MNXM728294; chebi:456215), C10H12N5O7P, charge -2, SMILES NC1=NC=NC2=C1N=CN2[C@@H]1O[C@H](COP(=O)([O-])[O-])[C@@H](O)[C@H]1O

The same reaction in each source database:
- MetaCyc RXN-23246: a (3R)-3-isocyanyl-fatty acyl-adenylate + a soluble [acyl-carrier protein] => a (3R)-3-isocyanyl-fatty acyl-[acp] + AMP + H+
